Reaction: ATP + L-Glutamine + tRNA(Gln) <-> Diphosphate + AMP + L-Glutaminyl-tRNA(Gln) (SABIO-RK)

Escherichia coli: glutamine---tRNA ligase (EC 6.1.1.18). Source: A single glutamyl-tRNA synthetase aminoacylates tRNAGlu and tRNAGln in Bacillus subtilis and efficiently misacylates Escherichia coli tRNAGln1 in vitro (PMID 3079749).
  tRNA(Gln) + ATP + L-Glutamine => Diphosphate + AMP + L-Glutaminyl-tRNA(Gln); rate law Michaelis-Menten; pH 7.2, 30 °C; concentration(tRNA(Gln)) 2.5e-06 M, concentration(ATP) 0.002 M, kcat 1.7 s^-1, concentration(L-Glutamine) 0.001 M
  L-Glutamine + ATP + tRNA(Gln) => L-Glutaminyl-tRNA(Gln) + AMP + Diphosphate; rate law Michaelis-Menten; pH 7.2, 30 °C; concentration(ATP) 0.002 M, concentration(tRNA(Gln)) 2.5e-06 M, concentration(L-Glutamine) 0.001 M, kcat 0.3 s^-1
Escherichia coli: glutamine---tRNA ligase (EC 6.1.1.18), glnS (P00962). Source: The terminal adenosine of tRNA(Gln) mediates tRNA-dependent amino acid recognition by glutaminyl-tRNA synthetase (PMID 9657697).
  ATP + tRNA(Gln) + L-Glutamine => L-Glutaminyl-tRNA(Gln) + AMP + Diphosphate; rate law Michaelis-Menten; pH 7.2, 37 °C; concentration(unknown compound) 1e-08 to 1e-07 M, Km(L-Glutamine) 0.000114 ± 1.2e-05 M, kcat/Km(L-Glutamine) 2.3e+04 ± 2667 M^-1 s^-1, concentration(L-Glutamine) 2.5e-05 to 0.01 M, concentration(ATP) 0.002 to 0.01 M, concentration(tRNA(Gln)) 10 mg/ml, kcat 2.617 ± 0.1167 s^-1
  ATP + L-Glutamine + tRNA(Gln) => Diphosphate + L-Glutaminyl-tRNA(Gln) + AMP
  tRNA(Gln) + ATP + L-Glutamine => AMP + L-Glutaminyl-tRNA(Gln) + Diphosphate
  tRNA(Gln) + L-Glutamine + ATP => AMP + Diphosphate + L-Glutaminyl-tRNA(Gln)
  ATP + tRNA(Gln) + L-Glutamine => AMP + L-Glutaminyl-tRNA(Gln) + Diphosphate
  tRNA(Gln) + L-Glutamine + ATP => L-Glutaminyl-tRNA(Gln) + AMP + Diphosphate
  ATP + tRNA(Gln) + L-Glutamine => Diphosphate + L-Glutaminyl-tRNA(Gln) + AMP
  L-Glutamine + tRNA(Gln) + ATP => AMP + L-Glutaminyl-tRNA(Gln) + Diphosphate
  ATP + L-Glutamine + tRNA(Gln) => Diphosphate + AMP + L-Glutaminyl-tRNA(Gln)
  L-Glutamine + tRNA(Gln) + ATP => L-Glutaminyl-tRNA(Gln) + Diphosphate + AMP
  ATP + L-Glutamine + tRNA(Gln) => L-Glutaminyl-tRNA(Gln) + AMP + Diphosphate
  tRNA(Gln) + L-Glutamine + ATP => Diphosphate + AMP + L-Glutaminyl-tRNA(Gln)
  ATP + tRNA(Gln) + L-Glutamine => L-Glutaminyl-tRNA(Gln) + Diphosphate + AMP
  ATP + tRNA(Gln) + L-Glutamine => Diphosphate + AMP + L-Glutaminyl-tRNA(Gln)
  L-Glutamine + ATP + tRNA(Gln) => AMP + Diphosphate + L-Glutaminyl-tRNA(Gln)
  ATP + tRNA(Gln) + L-Glutamine => AMP + Diphosphate + L-Glutaminyl-tRNA(Gln)